Pathway figure: Irisin in Cancer Disease
Paper: The Role of Irisin in Cancer Disease. Agnieszka Pinkowska, et al. Cells. 2021 Jun;10(6):1479. PMC8231117, F3
Automatic matches of the figure's words to Homo sapiens gene names (unchecked): CDH1, STAT3, CDH2, MTOR

Caption: Irisin (Ir) inhibits PI3K/Akt signaling pathway and the transcription factor Snail, which is the major downregulator of E-cadherin gene expression. Ir reverses the effect of IL-6 by increasing E-cadherin expression. Ir has also an inhibitory effect on the STAT3 signaling pathway and transcription factor Snail, which are activated by IL-6 and are crucial for EMT. Ir increases the phosphorylation of AMPK and decreases the phosphorylation of the downstream molecule of AMPK signaling (mTOR pathway), which leads to the inhibition of the expression of transcription factors and the inhibition of EMT.
